Pathway figure: Proposed ET-1 signaling through BPix/p66Shc/FOXO3a complex in glomerular mesangial cells
Paper: Endothelin-1 Couples βPix to p66Shc: Role of βPix in Cell Proliferation through FOXO3a Phosphorylation and p27kip1 Down-Regulation Independently of Akt. Ahmed Chahdi, et al. Mol Biol Cell. 2008 Jun;19(6):2609-2619. PMC2397323, F12

Caption: Schematic representation of proposed ET-1 signaling through βPix/p66Shc/FOXO3a complex in glomerular mesangial cells. Endothelin-1 (ET-1), acting via its G-protein–coupled receptor, induces expression of βPix and p66Shc, leading to the formation of βPix/p66Shc complex, which then recruit cytoplasmic FOXO3a to form a trimeric signaling complex. βPix expression, through sequential activation of ERK and p66Shc results in FOXO3a phosphorylation via Akt-independent pathway. Akt-dependent FOXO3a phosphorylation in the nucleus is also shown.
